Pathway figure: Endoplasmic reticulum stress response in yeast and humans
Paper: Endoplasmic reticulum stress response in yeast and humans. Haoxi Wu, et al. Biosci Rep. 2014;34(4):e00118. PMC4076835, F4

Caption: During ER stress, misfolded proteins arising in the ER is assisted with chaperones for refolding, and failure to be refolded to their native state would result in their degradation via the ERAD pathway. The UPR is activated with the accumulation of unfolded or misfolded proteins, which would then halt protein translation and induce stress-response genes. Under prolonged ER stress, apoptosis is initiated by the UPR. Diseased states often arise from the failure of the UPR to respond well under ER stress, or from an accumulation of unfolded proteins. Inadequate response of the UPR could result when elements in the UPR signalling cascade is down-regulated and hence, a sufficient response could not be mounted to alleviate ER stress. Diseases such as NAFLD, T2D (type II diabetes) and cancer are implicated in this model. Mutations in protein coding genes could cause proteins synthesized to be misfolded and form aggregates rapidly. This could be severe that the ERAD fails to degrade the proteins adequately and the UPR is unable to compensate for the ER stress. This model often includes degenerative diseases such as PD, HD and AD.
